Aromatic Acid Breakdown in Shigella flexneri 2a str. 301
Subsystem of iSF_1195, a genome-scale metabolic model of Shigella flexneri 2a str. 301. It holds 4 reactions and 8 genes.

1. HPA permease
   3 Hydroxyphenylacetic acid [periplasm] + H+ [periplasm] => 3 Hydroxyphenylacetic acid [cytosol] + H+ [cytosol]
   Genes: hpaX [SF4378]

2. HPA monooxygenase, EC 1.14.14.9, 1.14.13.3
   3 Hydroxyphenylacetic acid + H+ + Nicotinamide adenine dinucleotide - reduced + O2 => 3-4-Dihydroxyphenylacetate + H2O + Nicotinamide adenine dinucleotide  (cytosol)
   Genes: hpaC [SF4373] and SF4375

3. Phenylacetic acid transport via outer membrane porin
   Phenylacetic acid [extracellular space] <=> Phenylacetic acid [periplasm]
   Genes: phoE [SF0289] or ompF [SF0926] or ompN or ompC [SF2299]

4. OPET decarboxylase
   5-Carboxy-2-oxohept-3-enedioate => 2-Hydroxyhepta-2-4-dienedioate + CO2  (cytosol)
   Genes: hpaG [SF4384]

Genes: hpaX, phoE, ompF, ompN, ompC, hpaC, SF4375, hpaG